Reactions and enzymes of one metabolic pathway
1. a long-chain aldehyde + NAD+ + H2O = a long-chain carboxylate + NADH + H+
   enzyme: aldehyde dehydrogenase (NAD+) (EC 1.2.1.3) [Homo sapiens ALDH1A1, ALDH1B1, ALDH3A2, ALDH3B2, ALDH7A1, ALDH9A1, ALDH2; Mus musculus Aldh1a1, Aldh1a7, Aldh1b1, Aldh3a2, Aldh3b2, Aldh3b3, Aldh7a1, Aldh9a1, Aldh2; Saccharomyces cerevisiae S288C ALD2, ALD3, HFD1; Arabidopsis thaliana ALDH22A1, ALDH2B4, ALDH2B7, ALDH2C4, ALDH3F1, ALDH3H1, ALDH3I1, ALDH7B4; Bacillus subtilis subsp. subtilis str. 168 ywdH, aldX, dhaS, aldY]; 4-trimethylammoniobutyraldehyde dehydrogenase (EC 1.2.1.47) [Homo sapiens ALDH9A1; Mus musculus Aldh9a1; Arabidopsis thaliana ALDH10A8, ALDH10A9]; long-chain-aldehyde dehydrogenase (EC 1.2.1.48) [Homo sapiens ALDH3B1, ALDH3B2; Mus musculus Aldh3b1, Aldh3b2]; aldehyde dehydrogenase [NAD(P)+] (EC 1.2.1.5) [Homo sapiens ALDH3A1, ALDH3B1; Mus musculus Aldh3a1, Aldh3b1; Saccharomyces cerevisiae S288C ALD4]
   note: natural substrates
   ids: KEGG R01704,R02039; MetaCyc LONG-CHAIN-ALDEHYDE-DEHYDROGENASE-RXN,RXN-16655; SABIO-RK 1816; BRENDA BR36783
2. hexadecanal + NADP+ = 2-trans-hexadecenal + NADPH + H+
   enzyme: 2-hexadecenal reductase (EC 1.3.1.27)
   note: natural substrates
   ids: KEGG R02463; MetaCyc 2-HEXADECENAL-REDUCTASE-RXN; BRENDA BR36808
3. ATP + a sphingoid base = ADP + a sphingoid base 1-phosphate
   enzyme: sphingosine kinase (EC 2.7.1.91) [Homo sapiens SPHK1, SPHK2; Mus musculus Sphk1, Sphk2; Saccharomyces cerevisiae S288C LCB4, LCB5; Arabidopsis thaliana SPHK1, SPHK2]
   note: natural substrates
   ids: KEGG R01926; MetaCyc RXN3DJ-11417; SABIO-RK 1980; BRENDA BR44314
4. ATP + a long-chain fatty acid + CoA = AMP + diphosphate + a long-chain fatty acyl-CoA
   enzyme: 4-coumarate-CoA ligase (EC 6.2.1.12) [Arabidopsis thaliana 4CL1, 4CL2, 4CL3, 4CL4, 4CLL1, 4CLL2, 4CLL3, 4CLL6, 4CLL8]; long-chain-fatty-acid-CoA ligase (EC 6.2.1.3) [Homo sapiens ACSBG1, ACSBG2, ACSL1, ACSL3, ACSL4, ACSL5, ACSL6, SLC27A1, SLC27A2, SLC27A3, SLC27A4, SLC27A5; Mus musculus Acsbg1, Acsbg2, Acsl1, Acsl3, Acsl4, Acsl5, Acsl6, Slc27a1, Slc27a2, Slc27a3, Slc27a4, Slc27a5; Saccharomyces cerevisiae S288C FAA1, FAA2, FAA3, FAA4; Escherichia coli K-12 fadD; Arabidopsis thaliana LACS1, LACS2, LACS3, LACS4, LACS5, LACS6, LACS7, LACS8, LACS9; Bacillus subtilis subsp. subtilis str. 168 lcfA, lcfB]; phenylacetate-CoA ligase (EC 6.2.1.30) [Escherichia coli K-12 paaK]; OPC-8:CoA ligase (EC 6.2.1.B3); firefly luciferase (EC 1.13.12.7)
   note: general reaction; natural substrates
   ids: KEGG R00390,R01280; MetaCyc RXN-16380,RXN-7904,RXN-9623; SABIO-RK 10953,1496; BRENDA BR82,BS287
5. a ceramide + H2O = a carboxylate + sphingosine
   enzyme: ceramidase (EC 3.5.1.23) [Homo sapiens ACER1, ACER2, ACER3, ASAH1, ASAH2, NAAA; Mus musculus Acer1, Acer2, Acer3, Asah1, Asah2, Naaa; Arabidopsis thaliana NCER1, NCER2, NCER3, TOD1]
   note: natural substrates
   ids: KEGG R01493,R01494; MetaCyc CERAMIDASE-RXN,RXN-11375; SABIO-RK 1667; BRENDA BR19241,BS116225
6. 2-trans-hexadecenoyl-CoA + NADPH = hexadecanoyl CoA + NADP+
   enzyme: enoyl-[acyl-carrier-protein] reductase (NADPH) (EC 1.3.1.104) [Homo sapiens MECR; Mus musculus Mecr; Saccharomyces cerevisiae S288C ETR1; Arabidopsis thaliana At3g45770; Bacillus subtilis subsp. subtilis str. 168 fabL]; trans-2-enoyl-CoA reductase (NADPH) (EC 1.3.1.38) [Homo sapiens PECR; Mus musculus Pecr]; acyl-CoA dehydrogenase (NADP+) (EC 1.3.1.8); very-long-chain enoyl-CoA reductase (EC 1.3.1.93) [Homo sapiens TECR; Mus musculus Tecr; Saccharomyces cerevisiae S288C TSC13; Arabidopsis thaliana ECR]
   note: natural substrates
   ids: KEGG R01278; MetaCyc RXN-14194; SABIO-RK 1494; BRENDA BS258627
7. sphingosine 1-phosphate + H2O = sphingosine + phosphate
   enzyme: no enzyme assigned;  (EC 3.1.3); phosphatidate phosphatase (EC 3.1.3.4) [Homo sapiens LPIN1, LPIN2, LPIN3, PLPP1, PLPP2, PLPP3, PLPP4, PLPP5; Mus musculus Lpin1, Lpin2, Lpin3, Plpp1, Plpp2, Plpp3, Plpp4, Plpp5; Saccharomyces cerevisiae S288C APP1, DPP1, LPP1, PAH1; Escherichia coli K-12 pgpB; Arabidopsis thaliana PAH1, PAH2]; lipid-phosphate phosphatase (EC 3.1.3.76) [Homo sapiens EPHX2; Mus musculus Ephx2]
   note: phosphohydrolase; natural substrates
   ids: KEGG R06521; MetaCyc RXN3DJ-25; SABIO-RK 6097; BRENDA BS380760
8. D-(+)-erythro-sphingosine 1-phosphate = phosphoethanolamine + (2E)-hexadecenal
   enzyme:  (EC 4.1.2); sphinganine-1-phosphate aldolase (EC 4.1.2.27) [Homo sapiens SGPL1; Mus musculus Sgpl1; Saccharomyces cerevisiae S288C DPL1; Arabidopsis thaliana DPL1];  (EC 4.3.2)
   note: natural substrates
   ids: KEGG R06516; MetaCyc RXN3DJ-11230; BRENDA BS416810
9. (2E)-hexadecenoate + coenzyme A + ATP = (2E)-hexadecenoyl-CoA + diphosphate + AMP
   enzyme: long-chain-fatty-acid-CoA ligase (EC 6.2.1.3) [Homo sapiens ACSBG1, ACSBG2, ACSL1, ACSL3, ACSL4, ACSL5, ACSL6, SLC27A1, SLC27A2, SLC27A3, SLC27A4, SLC27A5; Mus musculus Acsbg1, Acsbg2, Acsl1, Acsl3, Acsl4, Acsl5, Acsl6, Slc27a1, Slc27a2, Slc27a3, Slc27a4, Slc27a5; Saccharomyces cerevisiae S288C FAA1, FAA2, FAA3, FAA4; Escherichia coli K-12 fadD; Arabidopsis thaliana LACS1, LACS2, LACS3, LACS4, LACS5, LACS6, LACS7, LACS8, LACS9; Bacillus subtilis subsp. subtilis str. 168 lcfA, lcfB]
   note: natural substrates
   ids: MetaCyc RXN-19751
10. (2E)-hexadecenal + NAD+ + H2O = (2E)-hexadecenoate + NADH + H+
   enzyme: aldehyde dehydrogenase (NAD+) (EC 1.2.1.3) [Homo sapiens ALDH1A1, ALDH1B1, ALDH3A2, ALDH3B2, ALDH7A1, ALDH9A1, ALDH2; Mus musculus Aldh1a1, Aldh1a7, Aldh1b1, Aldh3a2, Aldh3b2, Aldh3b3, Aldh7a1, Aldh9a1, Aldh2; Saccharomyces cerevisiae S288C ALD2, ALD3, HFD1; Arabidopsis thaliana ALDH22A1, ALDH2B4, ALDH2B7, ALDH2C4, ALDH3F1, ALDH3H1, ALDH3I1, ALDH7B4; Bacillus subtilis subsp. subtilis str. 168 ywdH, aldX, dhaS, aldY]
   note: natural substrates
   ids: MetaCyc RXN-16656
Gene names in square brackets are Swiss-Prot proteins with that EC number.

Pathway: sphingosine and sphingosine-1-phosphate metabolism (MetaCyc pathway; reactions matched in BKMS-react)